oppA to oppF operon
Bacillus subtilis 168, SubtiWiki

Genes in order:
1. oppA (BSU_11430): oligopeptide ABC transporter (binding protein)
2. oppB (BSU_11440): oligopeptide ABC transporter (permease)
3. oppC (BSU_11450): oligopeptide ABC transporter (permease)
4. oppD (BSU_11460): oligopeptide ABC transporter (ATP-binding protein)
5. oppF (BSU_11470): oligopeptide ABC transporter (ATP-binding protein)

Repressed by: codY, scoC
Activated by: tnrA
Additional members of the walr bindome: walR
